# Targets of GRR1

Organism: Saccharomyces cerevisiae S288C
Source: Saccharomyces Genome Database

Repressed targets (2):
- SSN2 (YDR443C), Ssn2p: Western blot, cellular response to hydrogen peroxide
- SRL3 (YKR091W), DNA-binding protein SRL3: Western blot, mitotic cell cycle

Regulator gene: YJR090C, SCF ubiquitin ligase complex subunit GRR1
